Organisms with evidence: Rhodospirillum rubrum, Methanosarcina barkeri, Pyrococcus furiosus, Caldanaerobacter subterraneus subsp. tengcongensis
Source: MetaCyc

Reaction steps:
1. 2 reduced ferredoxin [iron-sulfur] cluster + 2 H+ <=> H2 + 2 oxidized ferredoxin [iron-sulfur] cluster (EC 1.12.7.2)
   enzyme: Fe hydrogenase, gene not recorded; activated by Fe-hydrogenase assembly protein
   enzyme: hydrogenase [Rhodospirillum rubrum], encoded by cooH (P31895) + cooU (P72319) + cooX (P72318) + cooL (P72317) + cooK (P77937) + cooM (P72316)
   enzyme: Ech hydrogenase [Methanosarcina barkeri], encoded by echA (O59652) + echB (O59653) + echC (O59654) + echD (O59655) + echE (O59656) + echF (O59657); cofactors: a [4Fe-4S] iron-sulfur cluster, Ni2+
   enzyme: hydrogenase [Pyrococcus furiosus], encoded by mbhN (Q8U0Z4) + mbhM (Rru_A1562) + mbhL (mll1367) + mbhK (RF_0565) + mbhJ (Q9V0S7), mbhA, mbhB, mbhC, mbhD, mbhE, mbhF, mbhG, mbhH, mbhI
   enzyme: hydrogenase, encoded by HYDA1
   enzyme: hydrogenase [Caldanaerobacter subterraneus], encoded by echA, echB, echC, echD, echE, echF

Genes (27): cooH, cooU, cooX, cooL, cooK, cooM, echA, echB, echC, echD, echE, echF, mbhN, mbhM, mbhL, mbhK, mbhJ, mbhA, mbhB, mbhC, mbhD, mbhE, mbhF, mbhG, mbhH, mbhI, HYDA1

This is the pathway hydrogen production III

Identifier: PWY-6759
Pathway class: Hydrogen Production
Expected taxonomic range: Bacteria; Archaea
